Source: MetaCyc pathway diagram

Processes:
1. 4-aminobutanoate + pyruvate <=> ala + succinate semialdehyde
   catalysed by: GABA-TP1; γ-aminobutyrate transaminase (pyruvate dependent) [mitochondrion]; gamma aminobutyrate transaminase
2. NAD+ + H2O + succinate semialdehyde => NADH + 2 H+ + succinate
   catalysed by: NAD-dependent succinate semialdehyde dehydrogenase; PuuC; Sad; NAD-dependent succinate semialdehyde dehydrogenase (inhibited by ADP [mitochondrial matrix], ATP [mitochondrial matrix], PLP [mitochondrial matrix], 4-hydroxybenzaldehyde [mitochondrial matrix], AMP [mitochondrial matrix], NADH [mitochondrial matrix]); succinate semialdehyde dehydrogenase (needs or is activated by glutarate semialdehyde [mitochondrial matrix]) (inhibited by Cd2+ [mitochondrial matrix], Cu2+ [mitochondrial matrix], 3-hydroxybenzaldehyde [mitochondrial matrix], Zn2+ [mitochondrial matrix], Hg2+ [mitochondrial matrix], Cr3+ [mitochondrial matrix], 4-hydroxybenzaldehyde [mitochondrial matrix], disulfiram [mitochondrial matrix]); NmpF

This is the pathway 4-aminobutanoate degradation IV

Identifier: PWY-6473
